González-Domenech2012_MetabolicNetwork_iCG230 (BioModels MODEL1110130001): Alternate Carbon Metabolism
Organism: Blattabacterium cuenoti
1 reaction and 1 gene.

- ATP_C10H12N5O13P3 + Glycerol_C3H8O3 -> ADP_C10H12N5O10P2 + Glycerol 3-phosphate_C3H7O6P + H+_H in the cytosol. glycerol kinase (EC 2.7.1.30), encoded by BPLAN_181. PMID 19880743.